Text mining of the figure suggests these Homo sapiens genes: ACTN4, CDC42, RHOA, EEA1

Caption: Working model for rotavirus cell entry. (1) RVs attach to the cell surface through the VP8 domain of VP4. After this initial attachment, the VP5 domain of VP4, as well as VP7 of some RV strains, has been proposed to interact with integrins, and all strains seem to interact with HSC70 at lipid rafts. All known postattachment receptors, and potentially other so-far-unidentified cell molecules, are represented as a single large rectangle. (2) RRV is internalized into the cell by a clathrin- and caveolin-independent endocytic process. All other RV strains so far characterized enter cells by clathrin-dependent endocytosis. The traffic of the RRV endocytic vesicle is probably driven by the actin cytoskeleton and regulated by proteins such as ACTN4, CDC42, and RHOA. The role of these proteins has not been tested for RV strains other than RRV. (3) Regardless the endocytic pathway used, the delivery of coated and uncoated primary vesicles to EEs depends on RAB5, EEA1, and probably on HRS and the v-ATPase (). (4) At the EE, the endocytic vesicle carrying RV as cargo interacts with components of the ESCRT machinery (specifically HRS, TSG101, VPS25, VPS24, and VPS32) and fuses with the membrane of the EE. At this stage, the virus probably begins to be internalized into the endosomal lumen through the action of VPS4A. (5) EEs progress to MEs by acquiring a lower pH and a lower intraendosomal calcium concentration through the function of the v-ATPase; during this process the formation of ILVs increases. (6) The virus-receptor complex continues to be internalized in domains rich in the phospholipid LBPA with the participation of the VPS4A ATPase; this internalization might cause a clustering of virus receptors or the inhibition/induction of signaling pathways (see text) that causes a conformational change in the spike protein that promotes its interaction with the endosomal membrane, causing a permeabilization of the membrane that leads to the exit of intraendosomal calcium (). In nanomolar calcium concentrations, the RV particle uncoats and a further and more drastic conformational change of VP4 occurs—referred to as a fold-back structure ()—that promotes the exit of DLPs from the MEs. (7) The cytosolic DLPs start transcribing the RV genome to continue the replication cycle of the virus. It is important to note that RV strains other than RRV might require to reach LEs, where a lower pH and lower calcium concentration exist, to uncoat and for a successful translocation of the viral DLPs into the cytosol.
Paper: Genome-wide RNAi screen reveals a role for the ESCRT complex in rotavirus cell entry. Daniela Silva-Ayala, et al. Proc Natl Acad Sci U S A. 2013 Jun 18;110(25):10270-10275. PMC3690850, F7
Pathway figure: Working model for rotavirus cell entry
